serine protease activity enabled by loc100149563 Drer
Organism: Danio rerio
Type: Gene Ontology causal activity model
Gene products: htra2-15

Activities:
1. activity of htra2-15 [PMID 35121025]
   part of: positive regulation of apoptotic process [PMID 35121025]

2. serine-type peptidase activity, enabled by htra2-15 [PMID 35121025]
Other statements:
- htra2-15 (located in mitochondrion) [PMID 35121025]